Pathway: menaquinone biosynthesis
Organism: Burkholderia mallei (strain NCTC 10229)

Class: Quinol/quinone metabolism

Sub-pathway: menaquinol from 1,4-dihydroxy-2-naphthoate
Step 2 of 2: Ubiquinone/menaquinone biosynthesis C-methyltransferase UbiE, gene ubiE (BMA10229_A2318), UniProt A2S8L1, EC 2.1.1.163, 2.1.1.201
  a 2-demethylmenaquinol + S-adenosyl-L-methionine = a menaquinol + S-adenosyl-L-homocysteine + H(+) [RHEA:42640]
  a 2-methoxy-6-(all-trans-polyprenyl)benzene-1,4-diol + S-adenosyl-L-methionine = a 5-methoxy-2-methyl-3-(all-trans-polyprenyl)benzene-1,4-diol + S-adenosyl-L-homocysteine + H(+) [RHEA:28286]
  Function: Methyltransferase required for the conversion of demethylmenaquinol (DMKH2) to menaquinol (MKH2) and the conversion of 2-polyprenyl-6-methoxy-1,4-benzoquinol (DDMQH2) to 2-polyprenyl-3-methyl-6-methoxy-1,4-benzoquinol (DMQH2).
  Evidence for the pathway: by sequence model
